MNXR100366: Glycine secretion via secretory vesicle (ATP driven)

Reaction: H(+) (MNXM1) [side 1] + 3 glycine (MNXM29) [side 2] + ADP (MNXM40333) [side 1] + phosphate (MNXM9) [side 1] = 3 glycine (MNXM29) [side 1] + ATP (MNXM3) [side 1] + H2O (WATER) [side 1]
Mass and charge balanced. Transport between compartments.
Compounds:
- H(+) (MNXM1; mnx:PROTON), H, charge 1, SMILES [H+]
- glycine (MNXM29; chebi:57305), C2H5NO2, charge 0, SMILES [NH3+]CC(=O)[O-]
- ADP (MNXM40333; chebi:456216), C10H12N5O10P2, charge -3, SMILES NC1=NC=NC2=C1N=CN2[C@@H]1O[C@H](COP(=O)([O-])OP(=O)([O-])[O-])[C@@H](O)[C@H]1O
- phosphate (MNXM9; chebi:43474), HO4P, charge -2, SMILES [H]OP(=O)([O-])[O-]
- ATP (MNXM3; chebi:30616), C10H12N5O13P3, charge -4, SMILES NC1=NC=NC2=C1N=CN2[C@@H]1O[C@H](COP(=O)([O-])OP(=O)([O-])OP(=O)([O-])[O-])[C@@H](O)[C@H]1O
- H2O (WATER; mnx:WATER), H2O, charge 0, SMILES [H]O[H]

The same reaction in each source database:
- BiGG GLYVESSEC (Glycine secretion via secretory vesicle (ATP driven)): ADP C10H12N5O10P2 [cytosol] + H+ [cytosol] + Phosphate [cytosol] + 3 Glycine [extracellular] = ATP C10H12N5O13P3 [cytosol] + 3 Glycine [cytosol] + H2O H2O [cytosol]
